Organism: Xanthomonas campestris pv. campestris (strain ATCC 33913 / DSM 3586 / NCPPB 528 / LMG 568 / P 25)

Member: 2-dehydro-3-deoxy-L-fuconate 4-dehydrogenase, gene XCC4067, UniProt Q8P3K4, EC 1.1.1.434
  2-dehydro-3-deoxy-L-fuconate + NAD(+) => 2,4-didehydro-3-deoxy-L-rhamnonate + NADH + H(+) [RHEA:75191] PMID:17144652
  2-dehydro-3-deoxy-D-arabinonate + NAD(+) = 5-hydroxy-2,4-dioxopentanoate + NADH + H(+) [RHEA:75195] PMID:17144652
  Function: Dehydrogenase involved in the degradation of L-fucose (PubMed:17144652). It catalyzes the NAD(+)-dependent dehydrogenation of 2-dehydro-3-deoxy-L-fuconate to 2,4-didehydro-3-deoxy-L-rhamnonate (PubMed:17144652). It can also act on 2-dehydro-3-deoxy-D-arabinonate and 2-dehydro-3-deoxy-L-galactonate, with lower efficiency (PubMed:17144652).
  Evidence for the pathway: curator inference (PMID:17144652)

Pathway: L-fucose degradation (carbohydrate degradation) in Xanthomonas campestris pv. campestris (strain ATCC 33913 / DSM 3586 / NCPPB 528 / LMG 568 / P 25).
